Organism: Homo sapiens

Regulation collected from pathway and interaction resources:
[this gene product] ([this gene product]) acts on [this gene product] [HINT, HPRD, HPRD-phos; PMID 18042673, 12202483]
FN1 (Fibronectin) inhibits [this gene product] [HPRD, Wang; PMID 15161923]
Signalling regulators without a cited paper, each activates [this gene product]: MMP8, OSM, TGFB1 [Wang]
Signalling regulators without a cited paper, each inhibits [this gene product]: TIMP3 [Wang]
FOXP3 (Forkhead box protein P3) regulates transcription of [this gene product] [HTRIdb; PMID 20554955]
hsa-miR-126* targets the mRNA of [this gene product] [miRTarBase; PMID 32469162]
Cleavage at Thr581 by [this gene product] [HPRD; PMID 12202483]
Cleavage at Lys694 by [this gene product] [HPRD; PMID 12202483]
Binding partners, no direction known: SERPINA1 [HPRD, InnateDB; PMID 16099106]; SERPINA3 [HPRD, InnateDB; PMID 16099106]

Intercellular roles and location: ecm, ecm regulator, extracellular, intracellular, receptor, secreted, secreted enzyme, secreted peptidase, transmembrane, transmembrane predicted

Target: ADAMTS4
Identifier: O75173
Protein name: A disintegrin and metalloproteinase with thrombospondin motifs 4